NR4A2: innate immunity interactions
Curated in InnateDB. Organism: Homo sapiens.

- CREBBP interacts with NR4A2 (physical association; NR4A2 dna). chromatin immunoprecipitation assays, embryonic kidney cell line, PMID 15753290
- NR4A2 interacts with CREB1 (physical association; NR4A2 dna). unspecified method, PMID 11884470; chromatin immunoprecipitation assays, embryonic kidney cell line, PMID 15753290